Sesquiterpene Lactone Biosynthesis (MetaCyc pathway class)

ModelSEED biochemistry holds 26 reactions in this class.

Broader classes: Sesquiterpenoid Biosynthesis; Terpenoid Biosynthesis; Secondary Metabolite Biosynthesis

Pathways whose reactions all fall in this class (3):
- 3β-hydroxysesquiterpene lactone biosynthesis (3 reactions)
- artemisinin biosynthesis (13 reactions)
- costunolide biosynthesis (10 reactions)